Dnttip1: innate immunity interactions
Curated in InnateDB. Organism: Mus musculus.

- Complex of 291 interactors (physical association; G3bp1 rna, Mug1 rna, Sepsecs rna, Kif24 rna, Rtn3 rna, Tmem210 rna, Bpifb5 rna, Bcas1 rna, Mamld1 rna, 4933411K16Rik rna, Mfge8 rna, Tead3 rna, Cope rna, P4htm rna, Dnttip1 rna, Rab11fip2 rna, Dnajc10 rna, Src rna, Fbxo28 rna, Fstl4 rna, Mrpl15 rna, Zc3h10 rna, Mob3b rna, Mt4 rna, Bdkrb1 rna, Hmox1 rna, 6030452D12Rik rna, Ubr3 rna, Ikbke rna, Ctnna1 rna, Dcaf7 rna, Kndc1 rna, Camk1g rna, Dcaf5 rna, Hira rna, Ranbp2 rna, Kpnb1 rna, Mink1 rna, BC025446 rna, 1700019G17Rik rna, Ddx17 rna, Taar9 rna, Pgf rna, Mapk8ip2 rna, Rps2 rna, Slc25a4 rna, Chid1 rna, Slc25a1 rna, Pycrl rna, Tmprss3 rna, Gm6460 rna, Draxin rna, Tnxb rna, Fus rna, Rangap1 rna, Stk17b rna, Gtpbp6 rna, Fgfr4 rna, Miox rna, 2310061C15Rik rna, Tnrc6c rna, Nlrc5 rna, Epn1 rna, Dlst rna, Neu1 rna, Asb13 rna, Rere rna, Luc7l2 rna, Srsf1 rna, Ccnc rna, Ebf4 rna, Chd4 rna, Mknk2 rna, Hadh rna, Scarf2 rna, 2310036O22Rik rna, Acsf2 rna, Cxcr4 rna, Ddi2 rna, Mtch2 rna, Zfp692 rna, Ifngr2 rna, March6 rna, Rundc3a rna, Snhg3 rna, Kpna2 rna, Sox15 rna, BC005537 rna, Hdac10 rna, Pcsk7 rna, Npm3 rna, Pfkl rna, Gabarap rna, Serpina10 rna, Ddx51 rna, Sdk2 rna, Csnk1g2 rna, Pi4ka rna, Rnf115 rna, Sumo3 rna, Gnpat rna, Masp2 rna, Tbrg4 rna, Vamp2 rna, Sdf2l1 rna, Alg9 rna, Cth rna, Parvg rna, Tssk5 rna, Sh3rf1 rna, Zranb2 rna, Sec24c rna, Recql5 rna, Psmd6 rna, Parl rna, Rsl24d1 rna, Rnf5 rna, Mdn1 rna, Rab4b rna, Rexo1 rna, Thumpd3 rna, Atp13a2 rna, Pou2af1 rna, Timm23 rna, Chd3 rna, Tmbim6 rna, Ifrd2 rna, Srsf5 rna, Gnas rna, Smg5 rna, Hnrnpab rna, Mal rna, Pex19 rna, Srpr rna, Rnf4 rna, Olfr1163 rna, Traf2 rna, Bap1 rna, Aspa rna, Shisa5 rna, Acaca rna, Ddx50 rna, Olfr684 rna, Rbx1 rna, Coq6 rna, Dtnb rna, Eif4g1 rna, Morc2a rna, Opn5 rna, Anapc2 rna, Lrrc33 rna, Rabggtb rna, Pdia6 rna, Tcf3 rna, Glt8d1 rna, Wdr61 rna, Inhbb rna, Adnp2 rna, Ilf3 rna, Ubp1 rna, Ranbp3 rna, R3hdm1 rna, Mcm7 rna, Xrn2 rna, Hiat1 rna, Mcm4 rna, Pa2g4 rna, P2rx4 rna, Dand5 rna, Slc29a1 rna, Elovl1 rna, Ccna2 rna, Rbm38 rna, Dtymk rna, Appbp2 rna, ORF61 rna, Mef2d rna, Mkrn1 rna, Tkt rna, Ddx49 rna, Dgkz rna, Amy1 rna, Nat10 rna, Ankzf1 rna, Cabin1 rna, Ptp4a2 rna, Lactb2 rna, Pml rna, Imp3 rna, Polr2d rna, Bst2 rna, Emd rna, 2010204K13Rik rna, D4Wsu53e rna, Lrrc71 rna, Rcl1 rna, Arhgap23 rna, Ahcy rna, Bhlhe40 rna, Cyb5r1 rna, Bag3 rna, Ivns1abp rna, Lphn1 rna, Ak2 rna, Spcs3 rna, Tug1 rna, Nedd8 rna, B4galt1 rna, Pitpnm2 rna, 2410001C21Rik rna, Actc1 rna, Rasal1 rna, Rnf123 rna, TDPOZ1 rna, 1300001I01Rik rna, Xrcc6bp1 rna, Rer1 rna, Cyb5b rna, Pcnp rna, Stmn1 rna, Nup62 rna, Gna11 rna, Ncapd2 rna, Dpp7 rna, Vipas39 rna, Arfgap1 rna, Cd72 rna, Mll2 rna, Klhdc2 rna, Mll3 rna, Rmnd1 rna, 2810008D09Rik rna, Wdr77 rna, Slc35c2 rna, Tlk2 rna, Pdcd6 rna, Irf3 rna, Rgl2 rna, Rrnad1 rna, Clk1 rna, BC005624 rna, Zcchc17 rna, Fermt3 rna, Dync1li1 rna, Ing4 rna, Ace rna, Mettl22 rna, Tef rna, Dnaja3 rna, Pafah1b3 rna, Pdcd11 rna, Atp2a1 rna, Sall1 rna, Ctsa rna, Atg4d rna, Rbm6 rna, Slc25a12 rna, Psmb7 rna, Dctn2 rna, Ino80 rna, Chtop rna, Fbxl3 rna, Bmi1 rna, Csnk1d rna, Arl1 rna, Clcn4-2 rna, Tuba3a rna, Oxct1 rna, Trim25 rna, Tbc1d23 rna, Pnp rna, Mbtd1 rna, Trim11 rna, Akt3 rna, Kif1c rna, Prpsap1 rna, Smap2 rna, Larp1 rna, Olfr456 rna, Supt4h1 rna, Spata2 rna, Uhrf1bp1l rna, Sae1 rna). rna immunoprecipitation, B cell, spleen, PMID 23553835